Pathway figure: Schematic representation of the apoptosis signaling pathway that indicates existence of three distinct signaling modules in the apoptotic intrinsic pathway
Paper: How can we kill cancer cells: Insights from the computational models of apoptosis. Subhadip Raychaudhuri. World J Clin Oncol. 2010 Nov 10;1(1):24-28. PMC3095455, Figure 1
Automatic matches of the figure's words to Homo sapiens gene names (unchecked): BID, BAX, XIAP

Caption: Schematic representation of the apoptosis signaling pathway that indicates existence of three distinct signaling modules in the apoptotic intrinsic pathway. Apoptosis can be activated at various locations in the intrinsic pathway. We also show some of the targets of cancer drugs.
